Pathway figure: Structure, Chemical Synthesis, and Biosynthesis of Prodiginine Natural Products
Paper: PMC5555159
Possible Homo sapiens genes, matched automatically to the figure's text: PIGL, PIGA, PIGG, PIGH, PIGM, PIGF, PIGN, PIGC, MAP7
